Organism: Meyerozyma guilliermondii (strain ATCC 6260 / CBS 566 / DSM 6381 / JCM 1539 / NBRC 10279 / NRRL Y-324) (Yeast) (Candida guilliermondii)

Sub-pathway: 5-amino-6-(D-ribitylamino)uracil from GTP
Step 1 of 4: GTP cyclohydrolase-2, gene RIB1, UniProt P50139, EC 3.5.4.25
  GTP + 4 H2O = 2,5-diamino-6-hydroxy-4-(5-phosphoribosylamino)-pyrimidine + formate + 2 phosphate + 3 H(+) [RHEA:23704]
  Cofactors: Zn(2+)
  Function: Catalyzes the conversion of GTP to 2,5-diamino-6-ribosylamino-4(3H)-pyrimidinone 5'-phosphate (DARP), formate and pyrophosphate.

Sub-pathway: riboflavin from 2-hydroxy-3-oxobutyl phosphate and 5-amino-6-(D-ribitylamino)uracil
Step 2 of 2: Riboflavin synthase, gene RIB5, UniProt A5DB51, EC 2.5.1.9
  2 6,7-dimethyl-8-(1-D-ribityl)lumazine + H(+) = 5-amino-6-(D-ribitylamino)uracil + riboflavin [RHEA:20772]
  Function: Catalyzes the dismutation of two molecules of 6,7-dimethyl-8-ribityllumazine, resulting in the formation of riboflavin and 5-amino-6-(D-ribitylamino)uracil.

Pathway: riboflavin biosynthesis (cofactor biosynthesis) in Meyerozyma guilliermondii (strain ATCC 6260 / CBS 566 / DSM 6381 / JCM 1539 / NBRC 10279 / NRRL Y-324) (Yeast) (Candida guilliermondii).
